Type: protein
Organism: Homo sapiens

Targets:
1. [this protein] increases the expression of GH1 by transcriptional regulation (indirect). PMID 15998782
2. [this protein] increases the expression of TSHB by transcriptional regulation. PMID 10931853

Regulator: POU1F1
Identifier: P28069
Protein name: Pituitary-specific positive transcription factor 1